Regulon: IdnR regulon
Organism: Rhizobium sp. NGR234
Source: RegPrecise 3
Regulator type: Transcription factor
Regulation mode: repressor
Size: 15 genes in 5 operons
Method: comparative genomics reconstruction; positions are relative to the first gene's start codon
Biological process: Idonate utilization
Effector: L-idonate
Regulator family: LacI
Regulator locus tag: NGR_b22310, NGR_b22380
Regulog: IdnR - Rhizobiales

Regulated operons:
- COG1063-idnD. Site: TTATGTTATCGATAACATTC at -21 (score 6.7). Genes: COG1063 (NGR_b22260): Threonine dehydrogenase and related Zn-dependent dehydrogenases; idnD (NGR_b22250): L-idonate 5-dehydrogenase (EC 1.1.1.264).
- Atu4687-Atu4688-Atu4689-Atu4690. Site: ATTTGTTATCGATAACATCT at -217 (score 6.5). Genes: Atu4687 (NGR_b22370): putative ABC transporter, substrate-binding component; Atu4688 (NGR_b22360): putative ABC transporter, membrane spanning protein; Atu4689 (NGR_b22350): putative ABC transporter, membrane spanning protein; Atu4690 (NGR_b22340): putative ABC transporter, ATPase protein.
- idnR. Sites: GAAGGTTATCGTTAACTTAG at -88 (score 4.8); AGATGTTATCGATAACAAAT at -67 (score 6.5). Genes: idnR (NGR_b22380): Predicted transcriptional regulator of L-idonate utilization, LacI family.
- NGR_b22410-NGR_b22400-NGR_b22390. Site: TCATGTTATCGATAACATAA at -54 (score 6.5). Genes: NGR_b22410: Sugar ABC transporter, ATP-binding protein; NGR_b22400: Sugar ABC transporter, inner membrane protein; NGR_b22390: Sugar ABC transporter, substrate-binding protein.
- idnO-idnK-gnd-SSF54909-idnR. Site: GAATGTTATCGATAACATAA at -48 (score 6.7). Genes: idnO (NGR_b22270): Gluconate 5-dehydrogenase (EC 1.1.1.69); idnK (NGR_b22280): Gluconokinase (EC 2.7.1.12); gnd (NGR_b22290): 6-phosphogluconate dehydrogenase EC=1.1.1.44; SSF54909 (NGR_b22300): Dimeric alpha-beta barrel; idnR (NGR_b22310): Predicted transcriptional regulator of L-idonate utilization, LacI family.
